Organism: Homo sapiens
Source: DisGeNet, disease

Members (6):
1. AIP, BMP4, CDH23, CEBPD, MEN1, PRL

Category: Prolactinoma